Kdo8N transfer to lipid IVA

2 reactions in ModelSEED biochemistry, ordered through shared intermediates.

1. unnamed reaction (rxn45144): Lipid IV(A) + CMP-8-amino-3,8-dideoxy-alpha-D-manno-octulosonate <=> CMP + H+ + alpha-Kdo8N-(2->6)-lipid IVA. EC 2.4.99.-
2. unnamed reaction (rxn47134): ATP + alpha-Kdo8N-(2->6)-lipid IVA <=> ADP + H+ + 4-O-phospho-alpha-Kdo8N-(2->6)-lipid IVA. EC 2.7.1.166; dG'0 -4.3 +/- 0.4 kcal/mol (eQuilibrator)

Classes: Kdo Transfer to Lipid IVA; Lipopolysaccharide Biosynthesis; Cell Structure Biosynthesis